L20_leader - Thermotogales
Thermotogales, RegPrecise 3

Biological process: Ribosome biogenesis
Regulator family: RF00558
Regulator type: RNA regulatory element
Genomes: Thermotoga sp. RQ2 (3 genes); Thermotoga maritima MSB8 (3 genes); Thermotoga neapolitana DSM 4359 (3 genes); Fervidobacterium nodosum Rt17-B1 (3 genes); Thermotoga petrophila RKU-1 (3 genes); Thermosipho melanesiensis BI429 (3 genes); Petrotoga mobilis SJ95 (3 genes); Thermotoga lettingae TMO (3 genes); Thermosipho africanus TCF52B (3 genes); Thermotoga naphthophila RKU-10 (3 genes)

Regulated gene orthologs, most conserved first:
- infC (Translation initiation factor 3): 10 of 10 genomes (TRQ2_1253, TM1590, CTN_0869, Fnod_0660, Tpet_1203, Tmel_0923, Pmob_0709, Tlet_1347, THA_1200, Tnap_1218)
- rpmI (LSU ribosomal protein L35p): 10 of 10 genomes (TRQ2_1254, TM1591, CTN_0868, Fnod_0661, Tpet_1202, Tmel_0924, Pmob_0710, Tlet_1348, THA_1199, Tnap_1217)
- rplT (LSU ribosomal protein L20p): 10 of 10 genomes (TRQ2_1255, TM1592, CTN_0867, Fnod_0662, Tpet_1201, Tmel_0925, Pmob_0711, Tlet_1349, THA_1198, Tnap_1216)
